Reaction: choloyl-CoA (MNXM1104082) + diphosphate (MNXM11) + AMP (MNXM728294) = cholate (MNXM1371683) + ATP (MNXM3) + CoA (MNXM727276)
Mass and charge balanced.

The same reaction in each source database:
- BiGG: AMP C10H12N5O7P + Diphosphate + Choloyl-CoA(4-) = Coenzyme A + ATP C10H12N5O13P3 + Cholate c
- KEGG: ATP + Cholic acid + CoA <=> AMP + Diphosphate + Choloyl-CoA
- MetaCyc: ATP + cholate + coenzyme A => AMP + diphosphate + choloyl-CoA
- Rhea: cholate + ATP + CoA = choloyl-CoA + AMP + diphosphate
- ModelSEED: ATP + CoA + Cholate = PPi + AMP + H+ + Choloyl-CoA
- VMH: ATP + Coenzyme A + Cholate => Diphosphate + AMP + choloyl-CoA(4-)
- VMH: ATP + Coenzyme A + Cholate => AMP + Diphosphate + choloyl-CoA(4-)

Names: Cholate:CoA ligase (AMP-forming) Bile acid biosynthesis; cholate:CoA ligase (AMP-forming); Cholate:CoA ligase (AMP-forming); 3alpha,7alpha,12alpha-trihydroxy-5beta-cholestanate-CoA ligase; 3alpha,7alpha,12alpha-trihydroxy-5beta-cholestanate:CoA ligase (AMP-forming); 3alpha,7alpha,12alpha-trihydroxy-5beta-cholestanoate-CoA ligase; 3alpha,7alpha,12alpha-trihydroxy-5beta-cholestanoate-CoA synthetase; 3alpha,7alpha,12alpha-trihydroxy-5beta-cholestanoyl coenzyme A synthetase; BAL; R02794; THCA-CoA ligase; bile acid CoA ligase; bile acid coenzyme A ligase; cholate thiokinase; cholate-CoA ligase; cholic acid:CoA ligase; cholic thiokinase; choloyl coenzyme A synthetase; choloyl-CoA synthetase; cholyl-CoA synthetase; trihydroxycoprostanoyl-CoA synthetase; cholate--CoA ligase
EC numbers: 6.2.1.7 (cholate--CoA ligase)
Source identifiers: BiGG r0573, KEGG R02794, MetaCyc CHOLATE--COA-LIGASE-RXN, Rhea 23532, ModelSEED rxn02014, VMH BICoAL1, VMH r0573
MetaNetX MNXR189050
